MNXR118096: reaction in the MetaNetX namespace

Reaction: L-glutamine (MNXM37) + N-acetyl-L-glutaminyl-L-glutamine (MNXM97577) = L-glutamate (MNXM741173) + N2-Acetyl-L-glutaminyl-L-glutamamide (MNXM98607)
Mass and charge balanced.
Compounds:
- L-glutamine (MNXM37; chebi:58359), C5H10N2O3, charge 0, SMILES NC(=O)CC[C@H]([NH3+])C(=O)[O-]
- N-acetyl-L-glutaminyl-L-glutamine (MNXM97577; metacycM:CPD-14437), C12H19N4O6, charge -1, SMILES CC(=O)N[C@@H](CCC(N)=O)C(=O)N[C@@H](CCC(N)=O)C(=O)[O-]
- L-glutamate (MNXM741173; chebi:29985), C5H8NO4, charge -1, SMILES [NH3+][C@@H](CCC(=O)[O-])C(=O)[O-]
- N2-Acetyl-L-glutaminyl-L-glutamamide (MNXM98607; chebi:177714), C12H21N5O5, charge 0, SMILES CC(=O)N[C@@H](CCC(N)=O)C(=O)N[C@@H](CCC(N)=O)C(N)=O

The same reaction in each source database:
- MetaCyc RXN-13456: N-acetyl-L-glutaminyl-L-glutamine + L-glutamine => N-acetyl-L-glutaminyl-L-glutamine amide + L-glutamate
- ModelSEED rxn47564: L-Glutamine + N-acetyl-L-glutaminyl-L-glutamine = L-Glutamate + (2S)-2-[[(2S)-2-acetamido-5-amino-5-oxopentanoyl]amino]pentanediamide
